Pathway figure: Pleiotropic Effects of Statins: New Therapeutic Approaches to Chronic, Recurrent Infection by Staphylococcus aureus
Paper: Pleiotropic Effects of Statins: New Therapeutic Approaches to Chronic, Recurrent Infection by Staphylococcus aureus. Melissa D. Evans, et al. Pharmaceutics. 2021 Dec;13(12):2047. PMC8706520, F2

Caption: The cholesterol biosynthesis pathway and its inhibition by simvastatin. Acetyl-CoA is converted into 3-hydroxy-3-methylglutaryl coenzyme A (HMG-CoA) by HMG-CoA synthetase. HMG-CoA is then converted into mevalonate by HMG-CoA reductase. Mevalonate is converted into geranyl pyrophosphate and farnesyl pyrophosphate (Fpp). Geranylgeranyl pyrophosphate (GGpp) and cholesterol are both synthesized from Fpp. Simvastatin inhibits HMG-CoA reductase, thus limiting synthesis of these downstream molecules.
